Class: voltage-gated ion channel

Ligands:
- Endogenous: PIP2 (activator; pEC50 3.7; human; PMID 16251430)
- Approved drug: retigabine (activator, non-selective; pEC50 5.2; human; PMID 11466425)
- Approved drug: zinc pyrithione (activator; pEC50 5.0; human; PMID 17435769)
- Approved drug: bepridil (channel blocker; pIC50 5.0; human; PMID 11245603)
- (S)-N-[1-(3-morpholin-4-yl-phenyl)-ethyl]-3-phenyl-acrylamide (activator, non-selective; pIC50 5.0; human; PMID 16904708)
- ML213 (activator, activation; pEC50 6.3; human; PMID 22125664)
- NC00075159 (activator, activation; pEC50 5.0; human; PMID 21782781)
- flindokalner (activator; pEC50 5.0; human; PMID 11245603)
- retigabine derivative 10g (activator, selective; pEC50 6.0; human; PMID 30655942)
- tetraethylammonium (channel blocker, non-selective; pIC50 1.3; human; PMID 18786918)
- ML252 (inhibitor; pIC50 6.7; human; PMID 22793372)
- XE991 (inhibitor, non-selective; pIC50 5.3; human; PMID 11245603)
- linopirdine (inhibitor, non-selective; pIC50 4.9; human; PMID 11245603)

Target: Kv7.4
Family: Voltage-gated potassium channels (Kv)
Genes: human KCNQ4; mouse Kcnq4; rat Kcnq4